RSV infection induces TLR signaling
The MAPK Response to Virus Infection Is Modified by Probenecid. Les P. Jones, et al. Curr Issues Mol Biol. 2025 Apr;47(4). PMC12026336, F1

RSV infection induces TLR signaling. TLR2/TLR4 signaling is activated by RSV G (TLR2) and RSV F (TLR4) proteins. TLR stimulation recruits the myeloid differentiation primary response 88 (MyD88) adaptor protein, which interacts with TNF receptor-associated factor 6 (TRAF6), which helps transmit signals between receptors and other proteins to activate MAPKs and induce the translocation of NF-κB and the production of cytokines. CD14, a glycosylphosphatidylinositol (GPI)-linked protein, can chaperone TLR agonists like lipopolysaccharide (LPS) to the TLR4 signaling. Central to the MAPK signaling pathway is a three-tiered kinase module comprising MAP kinase kinase kinase (MAP3K). Upon activation, MAP3K phosphorylates and activates MAP2K, which then phosphorylates and activates MAPK. This sequential activation is a hallmark of the MAPK signaling pathway. There are several MAPK pathways, the most studied being ERK, JNK, and p38 MAP kinases. Different stimuli activate each of these pathways and lead to distinct cellular responses. Mitogen-activated protein kinase kinase 7 (MKK7) is an essential component of the JNK signal transduction pathway activated by proinflammatory cytokines. Mitogen-activated protein kinase kinase 4 (MKK4) directly phosphorylates and activates JNK in response to cellular stresses. Mitogen-activated protein kinase kinase 3/6 (MKK3/6) is the main MAPKK that phosphorylates and activates p38 MAPK. MAP2K1, or MEK1, mediates tyrosine phosphorylation and threonine in ERK1 or ERK2

Candidate Homo sapiens genes, from OCR of the figure and alias matching: TLR2, CD14, TRAF6, TLR4
